MNXR116364: RXN-10429.c

Reaction: diphosphate + N-(indol-3-ylacetyl)glycine + AMP = glycine + (indol-3-yl)acetate + ATP
Mass and charge balanced.
Compounds:
- diphosphate (MNXM11; chebi:33019), HO7P2, charge -3, SMILES [H]OP(=O)([O-])OP(=O)([O-])[O-]
- N-(indol-3-ylacetyl)glycine (MNXM18657; chebi:90332), C12H12N2O3, charge 0, SMILES O=C(O)CNC(=O)CC1=CNC2=CC=CC=C12
- AMP (MNXM728294; chebi:456215), C10H12N5O7P, charge -2, SMILES NC1=NC=NC2=C1N=CN2[C@@H]1O[C@H](COP(=O)([O-])[O-])[C@@H](O)[C@H]1O
- glycine (MNXM29; chebi:57305), C2H5NO2, charge 0, SMILES [NH3+]CC(=O)[O-]
- (indol-3-yl)acetate (MNXM383; chebi:30854), C10H8NO2, charge -1, SMILES O=C([O-])CC1=CNC2=C1C=CC=C2
- ATP (MNXM3; chebi:30616), C10H12N5O13P3, charge -4, SMILES NC1=NC=NC2=C1N=CN2[C@@H]1O[C@H](COP(=O)([O-])OP(=O)([O-])OP(=O)([O-])[O-])[C@@H](O)[C@H]1O
EC numbers: 6.3; 6.3.-.-

The same reaction in each source database:
- MetaCyc RXN-10429: (indol-3-yl)acetate + glycine + ATP => H+ + (indol-3-yl)acetyl-glycine + AMP + diphosphate
- ModelSEED rxn20903 (RXN-10429.c): ATP + Glycine + Indoleacetate = PPi + AMP + 2 H+ + IAA-Gly
